Reaction: H2O + GTP <-> Guanine + D-Ribose 5-triphosphate (SABIO-RK)

Escherichia coli: Hydrolysing N-glycosyl compounds (EC 3.2.2), phnI (P16687). Source: Intermediates in the transformation of phosphonates to phosphate by bacteria (PMID 22089136).
  - GTP + H2O => Guanine + D-Ribose 5-triphosphate; rate law Michaelis-Menten; recombinant; pH 8.5, 30 °C; kcat/Km(GTP) 8.3e+04 ± 8000 M^-1 s^-1, kcat 5.3 ± 0.2 s^-1, concentration(unknown compound) 1e-07 M, concentration(GTP) 0 to 0.0003 M, Km(GTP) 6.4e-05 ± 8e-06 M